TAP2 (transporter 2, ATP-binding cassette, sub-family B (MDR/TAP))
Signalling relations curated in SPIKE. Organism: Homo sapiens.

- Interacts with: DKC1 (Y2H) [PMID 16169070]; TAP1 (Y2H) [PMID 12213826, 16828748, 17145710]; MED31 (Y2H) [PMID 16169070]; TAPBP (Y2H) [PMID 12213826, 16828748, 17145710]; HLA-G (IP) [PMID 16189514]; PSMB9 (Y2H) [PMID 17145710]; HLA-C (IP) [PMID 16189514]; PSMB8 (Y2H) [PMID 17145710]